RHEA:58016: 8beta-hydroxygermacra-1(10),4,11(13)-trien-12-oate + reduced [NADPH--hemoprotein reductase] + O2 = 6alpha,8beta-hydroxygermacra-1(10),4,11(13)-trien-12-oate + oxidized [NADPH--hemoprotein reductase] + H2O + H(+)

Participants:
- 8beta-hydroxygermacra-1(10),4,11(13)-trien-12-oate [8β-hydroxygermacra-1(10),4,11(13)-trien-12-oate]: CHEBI:142464; formula C15H21O3, charge -1; SMILES C=C(C(=O)[O-])[C@H]1C/C=C(\C)CC/C=C(\C)C[C@H]1O
- reduced [NADPH--hemoprotein reductase]: GENERIC:11964; reactive part FMNH2 (CHEBI:57618)
- O2 [dioxygen]: CHEBI:15379; formula O2, charge 0; SMILES O=O
- 6alpha,8beta-hydroxygermacra-1(10),4,11(13)-trien-12-oate [6α,8β-hydroxygermacra-1(10),4,11(13)-trien-12-oate]: CHEBI:142466; formula C15H21O4, charge -1; SMILES C=C(C(=O)[O-])[C@H]1[C@H](O)/C=C(\C)CC/C=C(\C)C[C@H]1O
- oxidized [NADPH--hemoprotein reductase]: GENERIC:11965; reactive part FMN (CHEBI:58210)
- H2O [water]: CHEBI:15377; formula H2O, charge 0; SMILES O
- H(+) [hydron]: CHEBI:15378; formula H, charge 1; SMILES [H+]
Reaction SMILES (left to right): C=C(C(=O)[O-])[C@H]1C/C=C(\C)CC/C=C(\C)C[C@H]1O.CC1=C(C)C=C2C(=C1)NC1=C(NC(=O)NC1=O)N2C[C@H](O)[C@H](O)[C@H](O)COP(=O)([O-])[O-].O=O>>C=C(C(=O)[O-])[C@H]1[C@H](O)/C=C(\C)CC/C=C(\C)C[C@H]1O.CC1=C(C)C=C2C(=C1)/N=C1/C(=O)[N-]C(=O)N=C1N2C[C@H](O)[C@H](O)[C@H](O)COP(=O)([O-])[O-].[H]O[H].[H+]
Status: approved, chemically balanced.
Cross-references: MetaCyc RXN-20052
Comment: RHEA:58016 part-of RHEA:57972

Literature: PMID:29758164
